Mitochondrial Hsp90 TRAP1 and Alzheimer’s Disease
The Mitochondrial Hsp90 TRAP1 and Alzheimer’s Disease. Françoise A. Dekker, et al. Front Mol Biosci. 2021;8:697913. PMC8249562, F4

Graphical abstract of the TRAP1 pathway. TRAP1 is transcribed by HSF1, which is deactivated by the HSP90 complex. PINK1 phosphorylation can activate TRAP1, whereas GzmM can cleave TRAP1, thereby hindering TRAP1 activity. Downstream of TRAP1, multiple pathways can influence mitochondrial function and cellular viability. FLTR:TRAP1 interactor PHB2 is inhibited, reducing mitophagy. Stalk construction can be mediated through TNFR1, via STAT3 phosphorylation, activation of transcription factor E2F1, which transcribes N-cadherin responsible for calcium regulation and cell adhesion. Through inhibition of CypD, TRAP1 can prevent mitochondrial pore opening and release of Cyt c to the cytosol, which is critical in the prevention of apoptosis. TRAP1 can influence calcium regulation through Sorcin, which is essential to keep the mitochondrial pores close. By inhibiting c-Scr, TRAP1 acts as a metabolic switch, which results in less ROS production. In association with TBP7 on the ER, TRAP1 can influence calcium regulation between the mitochondria and ER. Together with HSP90, TRAP1 is involved in inhibition of the unfolded protein response and promoting cell survival. Figure made with BioRender.

Automatic matches of the figure's words to Homo sapiens gene names (unchecked): PHB2, STAT3, E2F1, CDH2, PINK1, BAX, GZMM, TRAP1, VDAC1, HSF1, EBP
Automatic matches of the figure's words to Mus musculus gene names (unchecked): Phb2, Stat3, E2f1, Cdh2, Pink1, Bax, Gzmm, Trap1, Vdac1, Hsf1, Scr, Ebp
